A mathematical model

225. K23Gate_m_IO4smM: (nothing) => mK23_IO4smM [IO4smM]
   rate = (1000.0 * stim * (mK23_infin - mK23_IO4smM) / tau_mK23)
   with mK23_infin = (25.0 / (25.0 + beta_mK23)), tau_mK23 = (1.0 / (25.0 + beta_mK23)), beta_mK23 = (E / (F + exp(((G + Voltage_IO4smM) / H)))), H = 10 1, G = 5 1, F = 0 1, E = 0.075 1.0E-12 m2.s.item-1
   in IO4smM
226. KhhGate_m_maindend: (nothing) => mKhh_MM [MM]
   rate = (1000.0 * stim * (mKhh_infin - mKhh_MM) / tau_mKhh)
   with tau_mKhh = (1.0 / (q10 * (alpha_mKhh + beta_mKhh))) molecules.um-2.s-1, mKhh_infin = (alpha_mKhh / (alpha_mKhh + beta_mKhh)) molecules.um-2, beta_mKhh = (0.125 * exp( - (0.0125 * (65.0 + v_MM)))), alpha_mKhh = (0.01 * ((10.0 * (abs( - (0.1 * (55.0 + v_MM))) < 1.0E-6) * (1.0 + (0.05 * (55.0 + v_MM)))) - ((abs( - (0.1 * (55.0 + v_MM))) > 1.0E-6) * (55.0 + v_MM) / ( - 1.0 + exp( - (0.1 * (55.0 + v_MM)))))))
   in MM
227. CaEGate_m_IO2smM: (nothing) => mCaE_IO2smM [IO2smM]
   rate = (scaleGate * stim * (mCaE_infin - mCaE_IO2smM) / tau_mCaE)
   with mCaE_infin = (alpha_mCaE / (alpha_mCaE + beta_mCaE)) molecules.um-2, tau_mCaE = (4.0 / (q10 * (alpha_mCaE + beta_mCaE))) molecules.um-2.s-1, beta_mCaE = (E / (F + exp(((G + Voltage_IO2smM) / H)))), H = 4 1, G = 26 1, F = 1 1, E = 0.18, alpha_mCaE = (A / (B + exp(((C + Voltage_IO2smM) / D)))), D = -8 1, C = 7 1, B = 1 1, A = 2.6
   in IO2smM
228. KDGate_m_IO5spM: (nothing) => mKD_IO5spM [IO5spM]
   rate = (1000.0 * stim * (mKD_infin - mKD_IO5spM) / tau_mKD)
   with mKD_infin = (alpha_mKD / (alpha_mKD + beta_mKD)) molecules.um-2, tau_mKD = (10.0 / (q10 * (alpha_mKD + beta_mKD))) molecules.um-2.s-1, beta_mKD = (E / (F + exp(((G + Voltage_IO5spM) / H)))), H = 14.5 1, G = 99 1, F = 1 1, E = 35, alpha_mKD = (A / (B + exp(((C + Voltage_IO5spM) / D)))), D = -12.5 1, C = 17 1, B = 1 1, A = 8.5
   in IO5spM
229. KC3Gate_z_IO2spM: (nothing) => zKC3_IO2spM [IO2spM]
   modifier: Ca_shell_IO2sp [IO2sp]
   rate = (scaleGate * stim * (zKC3_infin - zKC3_IO2spM) / tau_zKC3)
   with zKC3_infin = (1.0 / (1.0 + alpha_zKC3)) molecules.um-2, alpha_zKC3 = (400.0 / Ca_shell_IO2sp) 1.0E-12 m2.item-1
   in IO2spM
230. K23Gate_m_IO2smM: (nothing) => mK23_IO2smM [IO2smM]
   rate = (scaleGate * stim * (mK23_infin - mK23_IO2smM) / tau_mK23)
   with mK23_infin = (25.0 / (25.0 + beta_mK23)), tau_mK23 = (1.0 / (25.0 + beta_mK23)), beta_mK23 = (E / (F + exp(((G + Voltage_IO2smM) / H)))), H = 10 1, G = 5 1, F = 0 1, E = 0.075 1.0E-24 m2.s.item-1
   in IO2smM
231. K23Gate_m_spine: (nothing) => mK23_SM [SM]
   rate = (1000.0 * spineElectrophysiolon * stim * (mK23_infin - mK23_SM) / tau_mK23)
   with mK23_infin = (25.0 / (25.0 + beta_mK23)), tau_mK23 = (1.0 / (25.0 + beta_mK23)), beta_mK23 = (E / (F + exp(((G + v_SM) / H)))), H = 10 1, G = 5 1, F = 0 1, E = 0.075
   in SM
232. K23Gate_z_maindend: (nothing) => zK23_MM [MM]
   modifier: Ca_shell_main_dendrite [main dendrite]
   rate = (1000.0 * stim * (zK23_infin - zK23_MM) / tau_zK23)
   with zK23_infin = (1.0 / (1.0 + alpha_zK23)) molecules.um-2, alpha_zK23 = (20.0 / Ca_shell_main_dendrite) 1.0E-12 m2.item-1
   in MM
233. KMGate_m_IO4smM: (nothing) => mKM_IO4smM [IO4smM]
   rate = (1000.0 * stim * (mKM_infin - mKM_IO4smM) / tau_mKM)
   with mKM_infin = (1.0 / (1.0 + exp( - (0.1 * (35.0 + Voltage_IO4smM))))) molecules.um-2, tau_mKM = (200.0 / (3.3 * q10 * (exp((0.025 * (35.0 + Voltage_IO4smM))) + exp( - (0.05 * (35.0 + Voltage_IO4smM)))))) molecules.um-2.s-1
   in IO4smM
234. KDGate_h_IO3smM: (nothing) => hKD_IO3smM [IO3smM]
   rate = (1000.0 * stim * (hKD_infin - hKD_IO3smM) / tau_hKD)
   with hKD_infin = (alpha_hKD / (alpha_hKD + beta_hKD)) molecules.um-2, tau_hKD = (1.0 / (1.6 * q10 * (alpha_hKD + beta_hKD))) molecules.um-2.s-1, beta_hKD = (E / (F + exp(((G + Voltage_IO3smM) / H)))), H = -8 1, G = 83 1, F = 1 1, E = 0.0055, alpha_hKD = (A / (B + exp(((C + Voltage_IO3smM) / D)))), D = 8 1, C = 89 1, B = 1 1, A = 0.0015
   in IO3smM
235. KDGate_m_IO6spM: (nothing) => mKD_IO6spM [IO6spM]
   rate = (1000.0 * stim * (mKD_infin - mKD_IO6spM) / tau_mKD)
   with mKD_infin = (alpha_mKD / (alpha_mKD + beta_mKD)) molecules.um-2, tau_mKD = (10.0 / (q10 * (alpha_mKD + beta_mKD))) molecules.um-2.s-1, beta_mKD = (E / (F + exp(((G + Voltage_IO6spM) / H)))), H = 14.5 1, G = 99 1, F = 1 1, E = 35, alpha_mKD = (A / (B + exp(((C + Voltage_IO6spM) / D)))), D = -12.5 1, C = 17 1, B = 1 1, A = 8.5
   in IO6spM
236. PA_Mg: PA_spine [spine] + Mg_spine [spine] <=> PABMg_spine [spine]
   rate = (((Kf * PA_spine) * Mg_spine) - (Kr * PABMg_spine))
   with Kf = (0.8 * spineBiochemon) s-1.uM-1, Kr = (25.0 * spineBiochemon) s-1
   in spine
237. PA_Mg_adjacent dendrite: PA_adjacent_dendrite [adjacent dendrite] + Mg_adjacent_dendrite [adjacent dendrite] <=> PABMg_adjacent_dendrite [adjacent dendrite]
   rate = (((Kf * PA_adjacent_dendrite) * Mg_adjacent_dendrite) - (Kr * PABMg_adjacent_dendrite))
   with Kf = (0.8 * biochemOn) s-1.uM-1, Kr = (25.0 * biochemOn) s-1
   in adjacent dendrite
238. CalciumBuffering_spiny_distal_dendrite: (nothing) => Ca_shell_spiny_distal_dendrite [spiny distal dendrite]
   rate = (bufferon * (Ca_inf - Ca_shell_spiny_distal_dendrite) / taur)
   in spiny distal dendrite
239. KC3Gate_z_spine: (nothing) => zKC3_SM [SM]
   modifier: Ca_shell_spine [spine]
   rate = (1000.0 * spineElectrophysiolon * stim * (zKC3_infin - zKC3_SM) / tau_zKC3)
   with zKC3_infin = (1.0 / (1.0 + alpha_zKC3)) molecules.um-2, alpha_zKC3 = (400.0 / Ca_shell_spine) 1.0E-12 m2.item-1
   in SM
240. CG_d: CG_spine [spine] => (nothing)
   modifier: CG_adjacent_dendrite [adjacent dendrite]
   rate = (0.75 * spineBiochemon * D * (CG_spine - CG_adjacent_dendrite) * (rneck ^ 2.0) / lneck / (rspine ^ 3.0))
   with D = 15 um2.s-1
   in spine
241. D28k_deg_adjacent_dendrite: D28k_adjacent_dendrite [adjacent dendrite] => (nothing)
   modifier: D28k_spine [spine]
   rate = (biochemOn * ((D * (rneck ^ 2.0) * (D28k_adjacent_dendrite - D28k_spine) / lneck / (r_d ^ 2.0) / l_star) + (D * (D28k_adjacent_dendrite - D28k_F) / l_star / lc)))
   with D = 28 um2.s-1, D28k_F = 75.8305 uM
   in adjacent dendrite
242. KhGate_m_soma: (nothing) => mKh_PM [PM]
   rate = (1000.0 * stim * ((0.8 * (mKh_infin - mKh_PM) / tau_mKh) + (0.2 * (mKh_infin - mKh_PM) / tau_nKh)))
   with tau_nKh = (319.0 / q10) s, tau_mKh = (38.0 / q10) molecules.um-2.s-1, mKh_infin = (1.0 / (1.0 + exp((0.14285714285714285 * (78.0 + v))))) molecules.um-2
   in PM
243. CaEGate_h_IO3spM: (nothing) => hCaE_IO3spM [IO3spM]
   rate = (1000.0 * stim * (hCaE_infin - hCaE_IO3spM) / tau_hCaE)
   with hCaE_infin = (alpha_hCaE / (alpha_hCaE + beta_hCaE)) molecules.um-2, tau_hCaE = (10.0 / (q10 * (alpha_hCaE + beta_hCaE))) molecules.um-2.s-1, beta_hCaE = (E / (F + exp(((G + Voltage_IO3spM) / H)))), H = -10 1, G = 42 1, F = 1 1, E = 0.19, alpha_hCaE = (A / (B + exp(((C + Voltage_IO3spM) / D)))), D = 8 1, C = 32 1, B = 1 1, A = 0.0025
   in IO3spM
244. CaP2Gate_m_IO5spM: (nothing) => mCaP2_IO5spM [IO5spM]
   rate = (1000.0 * stim * (mCaP2_infin - mCaP2_IO5spM) / tau_mCaP2)
   with mCaP2_infin = (alpha_mCaP2 / (alpha_mCaP2 + beta_mCaP2)) molecules.um-2, tau_mCaP2 = (1.0 / (q10 * (alpha_mCaP2 + beta_mCaP2))) molecules.um-2.s-1, beta_mCaP2 = (E / (F + exp(((G + Voltage_IO5spM) / H)))), H = 14.5 1, G = 74 1, F = 1 1, E = 35, alpha_mCaP2 = (A / (B + exp(((C + Voltage_IO5spM) / D)))), D = -12.5 1, C = -8 1, B = 1 1, A = 8.5
   in IO5spM
245. KDGate_h_spinydistden: (nothing) => hKD_spDM [spDM]
   rate = (1000.0 * stim * (hKD_infin - hKD_spDM) / tau_hKD)
   with hKD_infin = (alpha_hKD / (alpha_hKD + beta_hKD)) molecules.um-2, tau_hKD = (1.0 / (1.6 * q10 * (alpha_hKD + beta_hKD))) molecules.um-2.s-1, beta_hKD = (E / (F + exp(((G + v_spinyDM) / H)))), H = -8 1, G = 83 1, F = 1 1, E = 0.0055, alpha_hKD = (A / (B + exp(((C + v_spinyDM) / D)))), D = 8 1, C = 89 1, B = 1 1, A = 0.0015, v_spinyDM = Voltage_spDM mV
   in spDM
246. CaEGate_m_IO1spM: (nothing) => mCaE_IO1spM [IO1spM]
   rate = (scaleGate * stim * (mCaE_infin - mCaE_IO1spM) / tau_mCaE)
   with mCaE_infin = (alpha_mCaE / (alpha_mCaE + beta_mCaE)) molecules.um-2, tau_mCaE = (4.0 / (q10 * (alpha_mCaE + beta_mCaE))) molecules.um-2.s-1, beta_mCaE = (E / (F + exp(((G + Voltage_IO1spM) / H)))), H = 4 1, G = 26 1, F = 1 1, E = 0.18, alpha_mCaE = (A / (B + exp(((C + Voltage_IO1spM) / D)))), D = -8 1, C = 7 1, B = 1 1, A = 2.6
   in IO1spM
247. CaEGate_h_IO4spM: (nothing) => hCaE_IO4spM [IO4spM]
   rate = (1000.0 * stim * (hCaE_infin - hCaE_IO4spM) / tau_hCaE)
   with hCaE_infin = (alpha_hCaE / (alpha_hCaE + beta_hCaE)) molecules.um-2, tau_hCaE = (10.0 / (q10 * (alpha_hCaE + beta_hCaE))) molecules.um-2.s-1, beta_hCaE = (E / (F + exp(((G + Voltage_IO4spM) / H)))), H = -10 1, G = 42 1, F = 1 1, E = 0.19, alpha_hCaE = (A / (B + exp(((C + Voltage_IO4spM) / D)))), D = 8 1, C = 32 1, B = 1 1, A = 0.0025
   in IO4spM
248. CaP2Gate_m_IO4spM: (nothing) => mCaP2_IO4spM [IO4spM]
   rate = (1000.0 * stim * (mCaP2_infin - mCaP2_IO4spM) / tau_mCaP2)
   with mCaP2_infin = (alpha_mCaP2 / (alpha_mCaP2 + beta_mCaP2)) molecules.um-2, tau_mCaP2 = (1.0 / (q10 * (alpha_mCaP2 + beta_mCaP2))) molecules.um-2.s-1, beta_mCaP2 = (E / (F + exp(((G + Voltage_IO4spM) / H)))), H = 14.5 1, G = 74 1, F = 1 1, E = 35, alpha_mCaP2 = (A / (B + exp(((C + Voltage_IO4spM) / D)))), D = -12.5 1, C = -8 1, B = 1 1, A = 8.5
   in IO4spM
249. KhhGate_m_soma: (nothing) => mKhh_PM [PM]
   rate = (1000.0 * stim * (mKhh_infin - mKhh_PM) / tau_mKhh)
   with tau_mKhh = (1.0 / (q10 * (alpha_mKhh + beta_mKhh))) molecules.um-2.s-1, mKhh_infin = (alpha_mKhh / (alpha_mKhh + beta_mKhh)) molecules.um-2, beta_mKhh = (0.125 * exp( - (0.0125 * (65.0 + v)))), alpha_mKhh = (0.01 * ((10.0 * (abs( - (0.1 * (55.0 + v))) < 1.0E-6) * (1.0 + (0.05 * (55.0 + v)))) - ((abs( - (0.1 * (55.0 + v))) > 1.0E-6) * (55.0 + v) / ( - 1.0 + exp( - (0.1 * (55.0 + v)))))))
   in PM
250. KAGate_m_IO3spM: (nothing) => mKA_IO3spM [IO3spM]
   rate = (1000.0 * stim * (mKA_infin - mKA_IO3spM) / tau_mKA)
   with mKA_infin = (alpha_mKA / (alpha_mKA + beta_mKA)) molecules.um-2, tau_mKA = (1.0 / (q10 * (alpha_mKA + beta_mKA))) molecules.um-2.s-1, beta_mKA = (E / (F + exp(((G + Voltage_IO3spM) / H)))), H = 4 1, G = 30 1, F = 1 1, E = 0.49, alpha_mKA = (A / (B + exp(((C + Voltage_IO3spM) / D)))), D = -12 1, C = 27 1, B = 1 1, A = 1.4
   in IO3spM
251. KhhGate_m_IO4spM: (nothing) => mKhh_IO4spM [IO4spM]
   rate = (1000.0 * stim * (mKhh_infin - mKhh_IO4spM) / tau_mKhh)
   with tau_mKhh = (1.0 / (q10 * (alpha_mKhh + beta_mKhh))) molecules.um-2.s-1, mKhh_infin = (alpha_mKhh / (alpha_mKhh + beta_mKhh)) molecules.um-2, beta_mKhh = (0.125 * exp( - (0.0125 * (65.0 + Voltage_IO4spM)))), alpha_mKhh = (0.01 * ((10.0 * (abs( - (0.1 * (55.0 + Voltage_IO4spM))) < 1.0E-6) * (1.0 + (0.05 * (55.0 + Voltage_IO4spM)))) - ((abs( - (0.1 * (55.0 + Voltage_IO4spM))) > 1.0E-6) * (55.0 + Voltage_IO4spM) / ( - 1.0 + exp( - (0.1 * (55.0 + Voltage_IO4spM)))))))
   in IO4spM
252. KAGate_h_IO1smM: (nothing) => hKA_IO1smM [IO1smM]
   rate = (scaleGate * stim * (hKA_infin - hKA_IO1smM) / tau_hKA)
   with tau_hKA = (1.0 / (q10 * (alpha_hKA + beta_hKA))) molecules.um-2.s-1, hKA_infin = (alpha_hKA / (alpha_hKA + beta_hKA)) molecules.um-2, beta_hKA = (E / (F + exp(((G + Voltage_IO1smM) / H)))), H = -10 1, G = 13 1, F = 1 1, E = 1.3, alpha_hKA = (A / (B + exp(((C + Voltage_IO1smM) / D)))), D = 8 1, C = 50 1, B = 1 1, A = 0.0175
   in IO1smM
253. KMGate_m_maindend: (nothing) => mKM_MM [MM]
   rate = (1000.0 * stim * (mKM_infin - mKM_MM) / tau_mKM)
   with mKM_infin = (1.0 / (1.0 + exp( - (0.1 * (35.0 + v_MM))))) molecules.um-2, tau_mKM = (200.0 / (3.3 * q10 * (exp((0.025 * (35.0 + v_MM))) + exp( - (0.05 * (35.0 + v_MM)))))) molecules.um-2.s-1
   in MM
254. KAGate_m_IO5spM: (nothing) => mKA_IO5spM [IO5spM]
   rate = (1000.0 * stim * (mKA_infin - mKA_IO5spM) / tau_mKA)
   with mKA_infin = (alpha_mKA / (alpha_mKA + beta_mKA)) molecules.um-2, tau_mKA = (1.0 / (q10 * (alpha_mKA + beta_mKA))) molecules.um-2.s-1, beta_mKA = (E / (F + exp(((G + Voltage_IO5spM) / H)))), H = 4 1, G = 30 1, F = 1 1, E = 0.49, alpha_mKA = (A / (B + exp(((C + Voltage_IO5spM) / D)))), D = -12 1, C = 27 1, B = 1 1, A = 1.4
   in IO5spM
255. CalciumBuffering_SpinyDendrite1: (nothing) => Ca_shell_IO2sp [IO2sp]
   rate = (bufferon * (Ca_inf - Ca_shell_IO2sp) / taur)
   in IO2sp
256. CaTGate_h_IO2spM: (nothing) => hCaT_IO2spM [IO2spM]
   rate = (scaleGate * stim * (hCaT_infin - hCaT_IO2spM) / tau_hCaT)
   with hCaT_infin = (alpha_hCaT / (alpha_hCaT + beta_hCaT)) molecules.um-2, tau_hCaT = (1.0 / (q10 * (alpha_hCaT + beta_hCaT))) molecules.um-2.s-1, beta_hCaT = (E / (F + exp(((G + Voltage_IO2spM) / H)))), H = -10 1, G = 50 1, F = 1 1, E = 0.19, alpha_hCaT = (A / (B + exp(((C + Voltage_IO2spM) / D)))), D = 8 1, C = 40 1, B = 1 1, A = 0.0025
   in IO2spM
257. KAGate_h_IO5spM: (nothing) => hKA_IO5spM [IO5spM]
   rate = (1000.0 * stim * (hKA_infin - hKA_IO5spM) / tau_hKA)
   with tau_hKA = (1.0 / (q10 * (alpha_hKA + beta_hKA))) molecules.um-2.s-1, hKA_infin = (alpha_hKA / (alpha_hKA + beta_hKA)) molecules.um-2, beta_hKA = (E / (F + exp(((G + Voltage_IO5spM) / H)))), H = -10 1, G = 13 1, F = 1 1, E = 1.3, alpha_hKA = (A / (B + exp(((C + Voltage_IO5spM) / D)))), D = 8 1, C = 50 1, B = 1 1, A = 0.0175
   in IO5spM
258. KC3Gate_z_IO3smM: (nothing) => zKC3_IO3smM [IO3smM]
   modifier: Ca_shell_IO3sm [IO3sm]
   rate = (1000.0 * stim * (zKC3_infin - zKC3_IO3smM) / tau_zKC3)
   with zKC3_infin = (1.0 / (1.0 + alpha_zKC3)) molecules.um-2, alpha_zKC3 = (400.0 / Ca_shell_IO3sm) 1.0E-12 m2.item-1
   in IO3smM
259. KDGate_h_adjden: (nothing) => hKD_AM [AM]
   rate = (1000.0 * stim * (hKD_infin - hKD_AM) / tau_hKD)
   with hKD_infin = (alpha_hKD / (alpha_hKD + beta_hKD)) molecules.um-2, tau_hKD = (1.0 / (1.6 * q10 * (alpha_hKD + beta_hKD))) molecules.um-2.s-1, beta_hKD = (E / (F + exp(((G + v_AM) / H)))), H = -8 1, G = 83 1, F = 1 1, E = 0.0055, alpha_hKD = (A / (B + exp(((C + v_AM) / D)))), D = 8 1, C = 89 1, B = 1 1, A = 0.0015
   in AM
260. CaEGate_m_spinydistden: (nothing) => mCaE_spDM [spDM]
   rate = (1000.0 * stim * (mCaE_infin - mCaE_spDM) / tau_mCaE)
   with mCaE_infin = (alpha_mCaE / (alpha_mCaE + beta_mCaE)) molecules.um-2, tau_mCaE = (4.0 / (q10 * (alpha_mCaE + beta_mCaE))) molecules.um-2.s-1, beta_mCaE = (E / (F + exp(((G + v_spinyDM) / H)))), H = 4 1, G = 26 1, F = 1 1, E = 0.18, alpha_mCaE = (A / (B + exp(((C + v_spinyDM) / D)))), D = -8 1, C = 7 1, B = 1 1, A = 2.6, v_spinyDM = Voltage_spDM mV
   in spDM
261. CalciumBuffering_SpinyDendrite3: (nothing) => Ca_shell_IO3sp [IO3sp]
   rate = (bufferon * (Ca_inf - Ca_shell_IO3sp) / taur)
   in IO3sp
262. KAGate_m_IO6spM: (nothing) => mKA_IO6spM [IO6spM]
   rate = (1000.0 * stim * (mKA_infin - mKA_IO6spM) / tau_mKA)
   with mKA_infin = (alpha_mKA / (alpha_mKA + beta_mKA)) molecules.um-2, tau_mKA = (1.0 / (q10 * (alpha_mKA + beta_mKA))) molecules.um-2.s-1, beta_mKA = (E / (F + exp(((G + Voltage_IO6spM) / H)))), H = 4 1, G = 30 1, F = 1 1, E = 0.49, alpha_mKA = (A / (B + exp(((C + Voltage_IO6spM) / D)))), D = -12 1, C = 27 1, B = 1 1, A = 1.4
   in IO6spM
263. PA_d: PA_spine [spine] => (nothing)
   modifier: PA_adjacent_dendrite [adjacent dendrite]
   rate = (0.75 * spineBiochemon * D * (PA_spine - PA_adjacent_dendrite) * (rneck ^ 2.0) / lneck / (rspine ^ 3.0))
   with D = 43 um2.s-1
   in spine
264. CaTGate_h_IO1spM: (nothing) => hCaT_IO1spM [IO1spM]
   rate = (scaleGate * stim * (hCaT_infin - hCaT_IO1spM) / tau_hCaT)
   with hCaT_infin = (alpha_hCaT / (alpha_hCaT + beta_hCaT)) molecules.um-2, tau_hCaT = (1.0 / (q10 * (alpha_hCaT + beta_hCaT))) molecules.um-2.s-1, beta_hCaT = (E / (F + exp(((G + Voltage_IO1spM) / H)))), H = -10 1, G = 50 1, F = 1 1, E = 0.19, alpha_hCaT = (A / (B + exp(((C + Voltage_IO1spM) / D)))), D = 8 1, C = 40 1, B = 1 1, A = 0.0025
   in IO1spM
265. K23Gate_m_spinydistden: (nothing) => mK23_spDM [spDM]
   rate = (1000.0 * stim * (mK23_infin - mK23_spDM) / tau_mK23)
   with mK23_infin = (25.0 / (25.0 + beta_mK23)), tau_mK23 = (1.0 / (25.0 + beta_mK23)), beta_mK23 = (E / (F + exp(((G + v_spinyDM) / H)))), H = 10 1, G = 5 1, F = 0 1, E = 0.075 1.0E-24 m2.s.item-1, v_spinyDM = Voltage_spDM mV
   in spDM
266. KAGate_m_spinydistden: (nothing) => mKA_spDM [spDM]
   rate = (1000.0 * stim * (mKA_infin - mKA_spDM) / tau_mKA)
   with mKA_infin = (alpha_mKA / (alpha_mKA + beta_mKA)) molecules.um-2, tau_mKA = (1.0 / (q10 * (alpha_mKA + beta_mKA))), beta_mKA = (E / (F + exp(((G + v_spinyDM) / H)))), H = 4 1, G = 30 1, F = 1 1, E = 0.49, alpha_mKA = (A / (B + exp(((C + v_spinyDM) / D)))), v_spinyDM = Voltage_spDM mV, D = -12 1, C = 27 1, B = 1 1, A = 1.4
   in spDM
267. K23Gate_z_spine: (nothing) => zK23_SM [SM]
   modifier: Ca_shell_spine [spine]
   rate = (1000.0 * spineElectrophysiolon * stim * (zK23_infin - zK23_SM) / tau_zK23)
   with zK23_infin = (1.0 / (1.0 + alpha_zK23)) molecules.um-2, alpha_zK23 = (20.0 / Ca_shell_spine) 1.0E-12 m2.item-1
   in SM
268. KAGate_m_IO2smM: (nothing) => mKA_IO2smM [IO2smM]
   rate = (scaleGate * stim * (mKA_infin - mKA_IO2smM) / tau_mKA)
   with mKA_infin = (alpha_mKA / (alpha_mKA + beta_mKA)) molecules.um-2, tau_mKA = (1.0 / (q10 * (alpha_mKA + beta_mKA))) molecules.um-2.s-1, beta_mKA = (E / (F + exp(((G + Voltage_IO2smM) / H)))), H = 4 1, G = 30 1, F = 1 1, E = 0.49, alpha_mKA = (A / (B + exp(((C + Voltage_IO2smM) / D)))), D = -12 1, C = 27 1, B = 1 1, A = 1.4
   in IO2smM
269. CGB_d: CGB_spine [spine] => (nothing)
   modifier: CGB_adjacent_dendrite [adjacent dendrite]
   rate = (0.75 * spineBiochemon * D * (CGB_spine - CGB_adjacent_dendrite) * (rneck ^ 2.0) / lneck / (rspine ^ 3.0))
   with D = 15 um2.s-1
   in spine
270. KDGate_h_IO3spM: (nothing) => hKD_IO3spM [IO3spM]
   rate = (1000.0 * stim * (hKD_infin - hKD_IO3spM) / tau_hKD)
   with hKD_infin = (alpha_hKD / (alpha_hKD + beta_hKD)) molecules.um-2, tau_hKD = (1.0 / (1.6 * q10 * (alpha_hKD + beta_hKD))) molecules.um-2.s-1, beta_hKD = (E / (F + exp(((G + Voltage_IO3spM) / H)))), H = -8 1, G = 83 1, F = 1 1, E = 0.0055, alpha_hKD = (A / (B + exp(((C + Voltage_IO3spM) / D)))), D = 8 1, C = 89 1, B = 1 1, A = 0.0015
   in IO3spM
271. CaEGate_h_IO4smM: (nothing) => hCaE_IO4smM [IO4smM]
   rate = (1000.0 * stim * (hCaE_infin - hCaE_IO4smM) / tau_hCaE)
   with hCaE_infin = (alpha_hCaE / (alpha_hCaE + beta_hCaE)) molecules.um-2, tau_hCaE = (10.0 / (q10 * (alpha_hCaE + beta_hCaE))) molecules.um-2.s-1, beta_hCaE = (E / (F + exp(((G + Voltage_IO4smM) / H)))), H = -10 1, G = 42 1, F = 1 1, E = 0.19, alpha_hCaE = (A / (B + exp(((C + Voltage_IO4smM) / D)))), D = 8 1, C = 32 1, B = 1 1, A = 0.0025
   in IO4smM
272. KAGate_h_soma: (nothing) => hKA_PM [PM]
   rate = (1000.0 * stim * (hKA_infin - hKA_PM) / tau_hKA)
   with tau_hKA = (1.0 / (q10 * (alpha_hKA + beta_hKA))), hKA_infin = (alpha_hKA / (alpha_hKA + beta_hKA)) molecules.um-2, beta_hKA = (E / (F + exp(((G + v) / H)))), H = -10 1, G = 13 1, F = 1 1, E = 1.3, alpha_hKA = (A / (B + exp(((C + v) / D)))), D = 8 1, C = 50 1, B = 1 1, A = 0.0175
   in PM
273. CaTGate_h_IO6spM: (nothing) => hCaT_IO6spM [IO6spM]
   rate = (1000.0 * stim * (hCaT_infin - hCaT_IO6spM) / tau_hCaT)
   with hCaT_infin = (alpha_hCaT / (alpha_hCaT + beta_hCaT)) molecules.um-2, tau_hCaT = (1.0 / (q10 * (alpha_hCaT + beta_hCaT))) molecules.um-2.s-1, beta_hCaT = (E / (F + exp(((G + Voltage_IO6spM) / H)))), H = -10 1, G = 50 1, F = 1 1, E = 0.19, alpha_hCaT = (A / (B + exp(((C + Voltage_IO6spM) / D)))), D = 8 1, C = 40 1, B = 1 1, A = 0.0025
   in IO6spM
274. K23Gate_m_IO6spM: (nothing) => mK23_IO6spM [IO6spM]
   rate = (1000.0 * stim * (mK23_infin - mK23_IO6spM) / tau_mK23)
   with mK23_infin = (25.0 / (25.0 + beta_mK23)), tau_mK23 = (1.0 / (25.0 + beta_mK23)), beta_mK23 = (E / (F + exp(((G + Voltage_IO6spM) / H)))), H = 10 1, G = 5 1, F = 0 1, E = 0.075 1.0E-12 m2.s.item-1
   in IO6spM
275. PABCa_deg_adjacent_dendrite: PABCa_adjacent_dendrite [adjacent dendrite] => (nothing)
   modifier: PABCa_spine [spine]
   rate = (biochemOn * ((D * (rneck ^ 2.0) * (PABCa_adjacent_dendrite - PABCa_spine) / lneck / (r_d ^ 2.0) / l_star) + (D * (PABCa_adjacent_dendrite - PABCa_F) / l_star / lc)))
   with D = 43 um2.s-1, PABCa_F = 16.3248 uM
   in adjacent dendrite
276. KAGate_h_spine: (nothing) => hKA_SM [SM]
   rate = ((hKA_infin - hKA_SM) / tau_hKA)
   with tau_hKA = (1.0 / (scaletau * q10 * (alpha_hKA + beta_hKA))), hKA_infin = (alpha_hKA / (alpha_hKA + beta_hKA)) molecules.um-2, beta_hKA = (E / (F + exp(((G + v_SM) / H)))), H = -10 1, G = 13 1, F = 1 1, E = 1.3, alpha_hKA = (A / (B + exp(((C + v_SM) / D)))), D = 8 1, C = 50 1, B = 1 1, A = 0.0175
   in SM
277. KhhGate_m_spine: (nothing) => mKhh_SM [SM]
   rate = ((mKhh_infin - mKhh_SM) / tau_mKhh)
   with tau_mKhh = (1.0 / (scaletau * q10 * (alpha_mKhh + beta_mKhh))) molecules.um-2.s-1, mKhh_infin = (alpha_mKhh / (alpha_mKhh + beta_mKhh)) molecules.um-2, beta_mKhh = (0.125 * exp( - (0.0125 * (65.0 + v_SM)))), alpha_mKhh = (0.01 * ((10.0 * (abs( - (0.1 * (55.0 + v_SM))) < 1.0E-6) * (1.0 + (0.05 * (55.0 + v_SM)))) - ((abs( - (0.1 * (55.0 + v_SM))) > 1.0E-6) * (55.0 + v_SM) / ( - 1.0 + exp( - (0.1 * (55.0 + v_SM)))))))
   in SM
278. KAGate_h_IO1spM: (nothing) => hKA_IO1spM [IO1spM]
   rate = (scaleGate * stim * (hKA_infin - hKA_IO1spM) / tau_hKA)
   with tau_hKA = (1.0 / (q10 * (alpha_hKA + beta_hKA))) molecules.um-2.s-1, hKA_infin = (alpha_hKA / (alpha_hKA + beta_hKA)) molecules.um-2, beta_hKA = (E / (F + exp(((G + Voltage_IO1spM) / H)))), H = -10 1, G = 13 1, F = 1 1, E = 1.3, alpha_hKA = (A / (B + exp(((C + Voltage_IO1spM) / D)))), D = 8 1, C = 50 1, B = 1 1, A = 0.0175
   in IO1spM
279. KMGate_m_IO4spM: (nothing) => mKM_IO4spM [IO4spM]
   rate = (1000.0 * stim * (mKM_infin - mKM_IO4spM) / tau_mKM)
   with mKM_infin = (1.0 / (1.0 + exp( - (0.1 * (35.0 + Voltage_IO4spM))))) molecules.um-2, tau_mKM = (200.0 / (3.3 * q10 * (exp((0.025 * (35.0 + Voltage_IO4spM))) + exp( - (0.05 * (35.0 + Voltage_IO4spM)))))) molecules.um-2.s-1
   in IO4spM
280. CaP2Gate_m_adjden: (nothing) => mCaP2_AM [AM]
   rate = (1000.0 * stim * (mCaP2_infin - mCaP2_AM) / tau_mCaP2)
   with mCaP2_infin = (alpha_mCaP2 / (alpha_mCaP2 + beta_mCaP2)) molecules.um-2, tau_mCaP2 = (1.0 / (q10 * (alpha_mCaP2 + beta_mCaP2))), beta_mCaP2 = (E / (F + exp(((G + v_AM) / H)))), H = 14.5 1, G = 74 1, F = 1 1, E = 35, alpha_mCaP2 = (A / (B + exp(((C + v_AM) / D)))), D = -12.5 1, C = -8 1, B = 1 1, A = 8.5
   in AM
281. CaP2Gate_m_IO1spM: (nothing) => mCaP2_IO1spM [IO1spM]
   rate = (scaleGate * stim * (mCaP2_infin - mCaP2_IO1spM) / tau_mCaP2)
   with mCaP2_infin = (alpha_mCaP2 / (alpha_mCaP2 + beta_mCaP2)) molecules.um-2, tau_mCaP2 = (1.0 / (q10 * (alpha_mCaP2 + beta_mCaP2))) molecules.um-2.s-1, beta_mCaP2 = (E / (F + exp(((G + Voltage_IO1spM) / H)))), H = 14.5 1, G = 74 1, F = 1 1, E = 35, alpha_mCaP2 = (A / (B + exp(((C + Voltage_IO1spM) / D)))), D = -12.5 1, C = -8 1, B = 1 1, A = 8.5
   in IO1spM
282. PABCa_d: PABCa_spine [spine] => (nothing)
   modifier: PABCa_adjacent_dendrite [adjacent dendrite]
   rate = (0.75 * spineBiochemon * D * (PABCa_spine - PABCa_adjacent_dendrite) * (rneck ^ 2.0) / lneck / (rspine ^ 3.0))
   with D = 43 um2.s-1
   in spine
283. KAGate_m_soma: (nothing) => mKA_PM [PM]
   rate = (1000.0 * stim * (mKA_infin - mKA_PM) / tau_mKA)
   with mKA_infin = (alpha_mKA / (alpha_mKA + beta_mKA)) molecules.um-2, tau_mKA = (1.0 / (q10 * (alpha_mKA + beta_mKA))), beta_mKA = (E / (F + exp(((G + v) / H)))), H = 4 1, G = 30 1, F = 1 1, E = 0.49, alpha_mKA = (A / (B + exp(((C + v) / D)))), D = -12 1, C = 27 1, B = 1 1, A = 1.4
   in PM
284. reaction0: h_ER_SM [ER_SM] => (nothing)
   modifier: Ca_spine [spine]
   rate = - (spineBiochemon * (Kinh - ((Ca_spine + Kinh) * h_ER_SM)) * Kon)
   with Kinh = 0.2 uM, Kon = 2.7 molecules.um-2.uM-1.s-1
   in ER_SM
285. NaFGate_m_soma: (nothing) => mNaF_PM [PM]
   rate = (1000.0 * stim * (mNaF_infin - mNaF_PM) / tau_mNaF)
   with mNaF_infin = (alpha_mNaF / (alpha_mNaF + beta_mNaF)) molecules.um-2, tau_mNaF = (1.0 / (q10 * (alpha_mNaF + beta_mNaF))), beta_mNaF = (E / (F + exp(((G + v) / H)))), H = 20 1, G = 65 1, F = 0 1, E = 7, alpha_mNaF = (A / (B + exp(((C + v) / D)))), D = -10 1, C = 5 1, B = 0 1, A = 35
   in PM
286. PABMg_deg_adjacent_dendrite: PABMg_adjacent_dendrite [adjacent dendrite] => (nothing)
   modifier: PABMg_spine [spine]
   rate = (biochemOn * ((D * (rneck ^ 2.0) * (PABMg_adjacent_dendrite - PABMg_spine) / lneck / (r_d ^ 2.0) / l_star) + (D * (PABMg_adjacent_dendrite - PABMg_F) / l_star / lc)))
   with D = 43 um2.s-1, PABMg_F = 60.4722 uM
   in adjacent dendrite
287. CaEGate_h_smoothdistdenshort: (nothing) => hCaE_smDshortM [smDshortM]
   rate = (1000.0 * stim * (hCaE_infin - hCaE_smDshortM) / tau_hCaE)
   with hCaE_infin = (alpha_hCaE / (alpha_hCaE + beta_hCaE)) molecules.um-2, tau_hCaE = (10.0 / (q10 * (alpha_hCaE + beta_hCaE))) molecules.um-2.s-1, beta_hCaE = (E / (F + exp(((G + Voltage_smDshortM) / H)))), H = -10 1, G = 42 1, F = 1 1, E = 0.19, alpha_hCaE = (A / (B + exp(((C + Voltage_smDshortM) / D)))), D = 8 1, C = 32 1, B = 1 1, A = 0.0025
   in smDshortM
288. KMGate_m_IO3spM: (nothing) => mKM_IO3spM [IO3spM]
   rate = (1000.0 * stim * (mKM_infin - mKM_IO3spM) / tau_mKM)
   with mKM_infin = (1.0 / (1.0 + exp( - (0.1 * (35.0 + Voltage_IO3spM))))) molecules.um-2, tau_mKM = (200.0 / (3.3 * q10 * (exp((0.025 * (35.0 + Voltage_IO3spM))) + exp( - (0.05 * (35.0 + Voltage_IO3spM)))))) molecules.um-2.s-1
   in IO3spM
289. KMGate_m_IO5spM: (nothing) => mKM_IO5spM [IO5spM]
   rate = (1000.0 * stim * (mKM_infin - mKM_IO5spM) / tau_mKM)
   with mKM_infin = (1.0 / (1.0 + exp( - (0.1 * (35.0 + Voltage_IO5spM))))) molecules.um-2, tau_mKM = (200.0 / (3.3 * q10 * (exp((0.025 * (35.0 + Voltage_IO5spM))) + exp( - (0.05 * (35.0 + Voltage_IO5spM)))))) molecules.um-2.s-1
   in IO5spM
290. KMGate_m_smoothdistdenlong: (nothing) => mKM_smDlongM [smDlongM]
   rate = (1000.0 * stim * (mKM_infin - mKM_smDlongM) / tau_mKM)
   with mKM_infin = (1.0 / (1.0 + exp( - (0.1 * (35.0 + Voltage_smDlongM))))) molecules.um-2, tau_mKM = (200.0 / (3.3 * q10 * (exp((0.025 * (35.0 + Voltage_smDlongM))) + exp( - (0.05 * (35.0 + Voltage_smDlongM)))))) molecules.um-2.s-1
   in smDlongM
291. K23Gate_m_IO2spM: (nothing) => mK23_IO2spM [IO2spM]
   rate = (scaleGate * stim * (mK23_infin - mK23_IO2spM) / tau_mK23)
   with mK23_infin = (25.0 / (25.0 + beta_mK23)), tau_mK23 = (1.0 / (25.0 + beta_mK23)), beta_mK23 = (E / (F + exp(((G + Voltage_IO2spM) / H)))), H = 10 1, G = 5 1, F = 0 1, E = 0.075 1.0E-12 m2.s.item-1
   in IO2spM
292. K23Gate_z_IO4smM: (nothing) => zK23_IO4smM [IO4smM]
   modifier: Ca_shell_IO4sm [IO4sm]
   rate = (1000.0 * stim * (zK23_infin - zK23_IO4smM) / tau_zK23)
   with zK23_infin = (1.0 / (1.0 + alpha_zK23)) molecules.um-2, alpha_zK23 = (20.0 / Ca_shell_IO4sm) 1.0E-12 m2.item-1
   in IO4smM

This is Brown et al 2010 Purkinje MultiCompartmental Combined Biochem and Electrophysiol (Virtual Cell model).



cloned from '...................SherryAnn_Journal' owned by user anu
cloned from 'SherryAnn_Journal' owned by user Brown
This is the PPR Model, a simplified model of the cerebellar Purkinje neuron that combines electrophysiology with detailed biochemistry. This model accompanies the 2010 manuscript entitled "Virtual NEURON: a Strategy For Merged Biochemical and Electrophysiological Modeling" by Sherry-Ann Brown, Ion Moraru, James Schaff, and Leslie M. Loew.

The PPR model developed in NEURON can be accessed in ModelDb (http://senselab.med.yale.edu/ModelDb/) by searching for the authors. 

Compartment mapping to manuscript description in Figure 1b:

i - soma
ii - maindendite
iii - smoothdistaldendriteshort
iv - smoothdistaldendritelong
v - spinydistaldendrite
vi - adjacentdendrite
vii - spine
viii - IO1smoooth
ix - IO1spiny
x - IO2smooth
xi - IO2spiny
xii - IO3smooth
xiii - IO3spiny
xiv - IO4smooth
xv - IO4spiny
xvi - IO5spiny
xvii - IO6spiny (part 5 of 8)